ALKBH4 (Homo sapiens): relations recorded in HumanCyc
These relations were computed from reaction records, so a cited paper may support only one of the underlying steps.

ALKBH4 catalyses a step that follows the step catalysed by ABAT; D2HGDH [PMID 15070399]; GOT1 [PMID 7460273, 27827456]; GOT1L1; GPT [PMID 1931970]; GPT2 [PMID 11863375]; IDH1 [PMID 15173171]; IDH2 [PMID 11969]; L2HGDH; PSAT1 [PMID 12633500].
ALKBH4 catalyses a step that precedes the step catalysed by ALDH1B1; ALDH2 [PMID 10631996]; ALDH3A1; ALDH3A2; ALDH3B1; ALDH3B2; APRT [PMID 7056730]; DNMT1; DNMT3A; DNMT3B.
ALKBH4 controls consumption of 1-methyladenine; 2-oxoglutarate(2-).
ALKBH4 controls production of acetaldehyde; adenine; formaldehyde; succinate(2-).